4-hydroxy-2-nonenal (cpd22829) in ModelSEED biochemistry

formula C9H16O2, charge 0, mass 156.0; SMILES CCCCCC(O)/C=C/C=O; InChIKey JVJFIQYAHPMBBX-FNORWQNLSA-N

Synonyms: (2E)-4-hydroxynon-2-enal; (E)-4-hydroxy-2-nonenal; (E)-4-hydroxynon-2-enal; 4-HNE; 4-Hydroxy-2,3-trans-nonenal; 4-hydroxynon-2-enal; 4-hydroxynonenal; 4HNE

MetaCyc CPD-10806; ChEBI 58968

Formed in:
- NADP + (E)-4-hydroxynon-2-en-1-ol <=> NADPH + H+ + 4-hydroxy-2-nonenal (rxn54463)
- NAD + (E)-4-hydroxynon-2-en-1-ol <=> NADH + H+ + 4-hydroxy-2-nonenal (rxn54969)
Consumed in:
- GSH + 4-hydroxy-2-nonenal <=> 4-hydroxy-2-nonenal-glutathione conjugate (rxn37744, EC 2.5.1.18)
- H2O + O2 + 4-hydroxy-2-nonenal => H2O2 + H+ + (E)-4-hydroxynon-2-enoate (rxn54587)
- H2O + NADP + 4-hydroxy-2-nonenal => NADPH + 2 H+ + (E)-4-hydroxynon-2-enoate (rxn54757)
- NADPH + H+ + 4-hydroxy-2-nonenal => NADP + 4-hydroxynonanal (rxn55742)
- H2O + NAD + 4-hydroxy-2-nonenal => NADH + 2 H+ + (E)-4-hydroxynon-2-enoate (rxn56272)